Equation: hypoxanthine + NAD(+) + H2O = xanthine + NADH + H(+)
Left side:
- hypoxanthine: CHEBI:17368; formula C5H4N4O, charge 0; SMILES O=c1[nH]cnc2nc[nH]c12
- NAD(+) [NAD(1−)]: CHEBI:57540; formula C21H26N7O14P2, charge -1; SMILES NC(=O)c1ccc[n+]([C@@H]2O[C@H](COP(=O)([O-])OP(=O)([O-])OC[C@H]3O[C@@H](n4cnc5c(N)ncnc54)[C@H](O)[C@@H]3O)[C@@H](O)[C@H]2O)c1
- H2O [water]: CHEBI:15377; formula H2O, charge 0; SMILES O
Right side:
- xanthine [9H-xanthine]: CHEBI:17712; formula C5H4N4O2, charge 0; SMILES O=c1[nH]c(=O)c2nc[nH]c2[nH]1
- NADH [NADH(2−)]: CHEBI:57945; formula C21H27N7O14P2, charge -2; SMILES NC(=O)C1=CN([C@@H]2O[C@H](COP(=O)([O-])OP(=O)([O-])OC[C@H]3O[C@@H](n4cnc5c(N)ncnc54)[C@H](O)[C@@H]3O)[C@@H](O)[C@H]2O)C=CC1
- H(+) [hydron]: CHEBI:15378; formula H, charge 1; SMILES [H+]
Reaction SMILES (left to right): O=C1NC=NC2=C1N/C=N\2.NC(=O)C1=CC=C[N+]([C@@H]2O[C@H](COP(=O)([O-])OP(=O)([O-])OC[C@H]3O[C@@H](N4C=NC5=C4N=CN=C5N)[C@H](O)[C@@H]3O)[C@@H](O)[C@H]2O)=C1.[H]O[H]>>O=C1NC(=O)C2=C(NC=N2)N1.NC(=O)C1=CN([C@@H]2O[C@H](COP(=O)([O-])OP(=O)([O-])OC[C@H]3O[C@@H](N4C=NC5=C4N=CN=C5N)[C@H](O)[C@@H]3O)[C@@H](O)[C@H]2O)C=CC1.[H+]
Status: approved, chemically balanced.

Enzymes curated in Swiss-Prot (24 proteins, 18 organisms):
- Arabidopsis thaliana (Mouse-ear cress): XDH2 (F4JLI5; by similarity); XDH1 (Q8GUQ8; experimental; PMID:14726515)
- Blastobotrys adeninivorans (Yeast) (Arxula adeninivorans): AXOR (R4ZGN4; experimental; PMID:23773263)
- Bos taurus (Bovine): XDH (P80457; experimental; PMID:11005854, PMID:12421831, PMID:15148401, PMID:4352904)
- Gallus gallus (Chicken): XDH (P47990; experimental; PMID:6953967, PMID:7852355)
- Homo sapiens (Human): XDH (P47989; experimental; PMID:8670112)
- Rattus norvegicus (Rat): Xdh (P22985; experimental; PMID:15878860, PMID:17301076)
- Aspergillus nidulans (strain FGSC A4 / ATCC 38163 / CBS 112.46 / NRRL 194 / M139) (Emericella nidulans): hxA (Q12553)
- Bacillus subtilis (strain 168): pucE (O32143); pucD (O32144); pucC (O32145); pucA (O32147)
- Calliphora vicina (Blue blowfly) (Calliphora erythrocephala): XDH (P08793)
- Dictyostelium discoideum (Social amoeba): xdh (Q54FB7)
- Drosophila melanogaster (Fruit fly): ry (P10351)
- Drosophila pseudoobscura pseudoobscura (Fruit fly): ry (P22811)
- Drosophila subobscura (Fruit fly): Xdh (P91711)
- Escherichia coli (strain K12): xdhA (Q46799); xdhB (Q46800)
- Escherichia coli O157:H7: xdhB (Q8X6C5); xdhA (Q8X6C7)
- Felis catus (Cat) (Felis silvestris catus): XDH (Q9MYW6; by similarity)
- Mus musculus (Mouse): Xdh (Q00519; by similarity)
- Oryza sativa subsp. japonica (Rice): XDH (Q6AUV1; by similarity)

Literature: PMID:11796116, PMID:10986234

Enzyme classification: EC 1.17.1.4, xanthine dehydrogenase
Cross-references: Reactome R-HSA-9727347.4; EcoCyc RXN-7682; MetaCyc RXN-7682; KEGG R01768
Rhea entry RHEA:24670.
